Reaction catalysed:
- dodecanoyl-CoA + oxaloacetate + H2O = (2S,3S)-2-hydroxytridecane-1,2,3-tricarboxylate + CoA + H(+)
Rhea reactions: dodecanoyl-CoA + oxaloacetate + H2O = (2S,3S)-2-hydroxytridecane-1,2,3-tricarboxylate + CoA + H(+) (RHEA:16605)

This is EC 2.3.3.2, decylcitrate synthase.
Other names: (2S,3S)-2-hydroxytridecane-1,2,3-tricarboxylate oxaloacetate-lyase (CoA-acylating); 2-decylcitrate synthase
Class: Transferases (EC 2.-.-.-) > Acyltransferases (EC 2.3.-.-) > Acyl groups converted into alkyl groups on transfer (EC 2.3.3.-)
Comments:
- Formerly EC 4.1.3.23.
